# (11Z,14Z)-icosadienoyl-CoA,ferrocytochrome b5:oxygen oxidoreductase (8,9 cis-dehydrogenating)
KEGG reaction R12171

[Equation]
(11Z,14Z)-Icosadienoyl-CoA + 2 Ferrocytochrome b5 + Oxygen + 2 H+ <=> 8,11,14-Eicosatrienoyl-CoA + 2 Ferricytochrome b5 + 2 H2O

[Compounds]
  H2O (C00001, H2O)
  Oxygen (C00007, O2)
  H+ (C00080, H)
  Ferricytochrome b5 (C00996)
  Ferrocytochrome b5 (C00999)
  8,11,14-Eicosatrienoyl-CoA (C03595, C41H68N7O17P3S)
  (11Z,14Z)-Icosadienoyl-CoA (C16180, C41H70N7O17P3S)

[Substrate-product pairs]
  8,11,14-Eicosatrienoyl-CoA / (11Z,14Z)-Icosadienoyl-CoA (RC00917)

[Pathways]
  Biosynthesis of unsaturated fatty acids (map01040)
  Fatty acid metabolism (map01212)

[Enzymes]
  1.14.99.26 2-hydroxypyridine 5-monooxygenase (EC 1.14.19.3)

[Orthologs]
  acyl-CoA 6-desaturase (Delta-6 desaturase) (FADS2, K10226): human FADS2
